Organism: Homo sapiens
Category: Metabolite Pathway / Drug Action

Description:
Coagulation factor VII human is a coagulation factor also known as Balfaxar, Beriplex, Kcentra and Octaplex to treat hemophilia and Glanzmann's thrombasthenia. It is administered intravenously it acts in combination with tissue factor activating coagulation factor VIIa, which goes on to subsequently activate coagulation factor X and IX leading to blood clotting formation. It is broken down via catabolism in the body.

Proteins:
Coagulation factor VII (F7, P08709); Tissue factor (F3, P13726); Coagulation factor IX (F9, P00740); Prothrombin (F2, P00734); Coagulation factor VIII (F8, P00451); Coagulation factor V (F5, P12259); Coagulation factor X (F10, P00742); Plasminogen (PLG, P00747)

Compounds and other labels in the diagram:
Calcium

References:
PMID 11198768, PMID 7354023, PMID 26714677, PMID 6688357, PMID 2990550, PMID 14702039, PMID 2318848, PMID 3030813, PMID 14574404, PMID 6959130, PMID 6687940, PMID 6329734

Pathway: Coagulation Factor VII Human Action Pathway (SMP0126839, PW128444)